Straboviridae portal protein
KEGG ortholog K26765
Symbol: gp20

## Pathways
* Virion - Bacteriophages T4 and T7 (map03259)

## Functional classification
* KEGG Orthology (KO) > Brite Hierarchies > Viral protein families > Viral proteins
* Viral proteins > dsDNA viruses (phages) > Escherichia phage

## References
* Marusich EI and Mesyanzhinov VV. Nucleotide and deduced amino acid sequences of bacteriophage T4 gene 20. Nucleic Acids Res 17:7514 (1989) PMID:2798102
* Michaud G et al. Membrane-associated assembly of a phage T4 DNA entrance vertex structure studied with expression vectors. J Mol Biol 209:667-81 (1989) PMID:2685327
